Candidate Homo sapiens genes, from OCR of the figure and alias matching: ACBD5, PEX14, PEX2, PEX3, USP30, ATM, NBR1, PEX12, PEX5, PEX26, PEX6, PEX1, TSC2
Candidate Mus musculus genes, from OCR of the figure and alias matching: Acbd5, Pex14, Pex2, Pex3, Usp30, ao, Atm, Nbr1, Pex12, Pex5, ac, Pex26, Pex6, Pex1, Tsc2

Caption: Pexophagy in yeast and mammals. (A) In yeast, Atg37 positively regulates the formation of RPC. Atg30 selectively degrades peroxisomes in a Pex3 and Atg37 dependent manner, by recruiting Atg8 and Atg11 to the RPC. Moreover, Atg30 is phosphorylated by Hrr25 kinase, and this phosphorylation can be regulated by Pex3 and Atg37, negatively and positively, respectively. Since Atg37 also functions as an Ac binding protein, Ac might regulate the Atg30-Atg37 interaction, hence affects the recruitment of Atg11 to the pexophagic RPC. (B) Pexophagy in mammals. Under normal conditions, a low PEX2 expression level is maintained via the mTORC1-mediated proteasome pathway. (1) Increased PEX2 during starvation conditions leads to the ubiquitination of PEX5 and PMP70, and ultimately induces pexophagy in an NBR1-dependent manner. On the other hand, USP30 counteracts PEX2 by deubiquitinating its substrates to prevent pexophagy. (2) ATM serine/threonine kinase is the first responder to peroxisomal ROS. The activated ATM kinase activates TSC2, and the activated TSC2 suppresses mTORC1. (3) ATM also phosphorylates PEX5 at Ser141, which triggers ubiquitination of PEX5 at Lys209. Ubiquitinated PEX5 is then bound by P62/NBR1 to induce pexophagy in response to ROS. The dashed box represents ubiquitin-dependent recognition of peroxisomes for pexophagy. The pexophagy target is PEX5 mono-ubiquitinated on Cys11. After cargo delivery, PEX1 and PEX6 (anchored on peroxisomes via PEX26) will remove ubiquitinated PEX5 from the peroxisomal membrane. ACBD5 is the only pexophagy-specific protein known to date. ACBD5 might be involved in the recruitment of pexophagy-specific receptors or adapters.
Paper: Selective autophagy of intracellular organelles: recent research advances. Wen Li, et al. Theranostics. 2021;11(1):222-256. PMC7681076, F6
Pathway figure: Pexophagy in yeast and mammals
